Defective homologous recombination repair (HRR) due to BRCA2 loss of function

Organism: Homo sapiens
Source: Reactome R-HSA-9701190

BRCA2 (FANCD1) is a tumor suppressor gene located on chromosomal arm 13q. BRCA2 protein is a mediator of the core mechanism of homologous recombination repair (HRR), essential for the recruitment of RAD51 recombinase to resected DNA double-strand breaks (DSBs). Monoallelic pathogenic germline mutations in BRCA2 are one of the underlying causes of the hereditary breast and ovarian cancer (HBOC) syndrome, with carriers having close to 50% lifetime risk for development of breast cancer and about 15% lifetime risk for development of ovarian cancer. In addition, BRCA2 germline mutation carriers are predisposed to cancers of the fallopian tube, pancreas, stomach, larynx and prostate. Biallelic germline mutations in BRCA2 cause Fanconi anemia subtype characterized by brain and soft tissue tumors, including medulloblastoma and Wilms tumor. BRCA2-deficient cells are defective in the formation of RAD51 foci upon treatment with DSB-inducing DNA damaging agents and accumulate chromatid breaks and radial chromosomes.
Besides its crucial role in HRR, BRCA2 is also implicated in protection of replication forks, centrosome duplication, spindle assembly checkpoint and cytokinesis. Recently published studies show the involvement of BRCA2 in the turnover of R-loops (hybrids between RNA and single strand DNA that are generated as intermediates of gene transcription). Unscheduled accumulated R-loops may be processed into DSBs, leading to genomic instability. Finally, BRCA2 is involved in pathway choice of DSB repair by inhibiting DNA polymerase theta-mediated end-joining (TMEJ) until M-phase (reviewed in Petropoulos and Halazonetis 2021, and Llorens-Agost et al. 2021). TMEJ is the predominant pathway for microhomology-mediated end joining MMEJ/alternative-nonhomologous end joining (alt-NHEJ, a-EJ) in mammals (reviewed in Ramsden et al. 2022).
BRCA2 haploinsufficiency is frequently observed in cancers, with close to 50% of BRCA2-mutant breast cancers retaining one wild type allele, suggesting that in some tissues at least heterozygous loss of BRCA2 function is sufficient for carcinogenesis. Promoter hypermethylation is not an obvious contributor to BRCA2 gene inactivation and no pathogenic mutations in the promoter region have been identified so far.
For review, please refer to Roy et al. 2011, Nalepa and Clapp 2018, Santana dos Santos et al. 2018, Venkitaraman 2019, Le et al. 2021, and Llorens-Agost et al. 2021.
References, PMID: 34616021, 35419469, 22193408, 29376519, 31337537, 34522048, 30453575, 34440403

Part of: Diseases of DNA Double-Strand Break Repair
Sub-pathways:
- Impaired BRCA2 binding to SEM1 (DSS1)
- Impaired BRCA2 binding to PALB2
- Impaired BRCA2 binding to RAD51
- Impaired BRCA2 translocation to the nucleus

Members (sub-pathways included) (41): ATM, ATR, ATRIP, BARD1, BLM, BRCA1, BRCA2, BRIP1, DNA2, EXO1, HUS1, KAT5, MRE11, NBN, PALB2, RAD1, RAD17, RAD50, RAD51, RAD51AP1, RAD51B, RAD51C, RAD51D, RAD9A, RAD9B, RBBP8, RFC2, RFC3, RFC4, RFC5, RHNO1, RMI1, RMI2, RPA1, RPA2, RPA3, SEM1, TOP3A, TOPBP1, WRN, XRCC2